Organism: Nitrosopumilus maritimus (strain SCM1)

Member: GTP-dependent dephospho-CoA kinase, gene Nmar_1233, UniProt A9A1F0, EC 2.7.1.237
  3'-dephospho-CoA + GTP = GDP + CoA + H(+) [RHEA:61156]
  Function: Catalyzes the GTP-dependent phosphorylation of the 3'-hydroxyl group of dephosphocoenzyme A to form coenzyme A (CoA).
  Evidence for the pathway: by sequence model
Member: 3-methyl-2-oxobutanoate hydroxymethyltransferase, gene panB (Nmar_1720), UniProt A9A2T9, EC 2.1.2.11
  (6R)-5,10-methylene-5,6,7,8-tetrahydrofolate + 3-methyl-2-oxobutanoate + H2O = 2-dehydropantoate + (6S)-5,6,7,8-tetrahydrofolate [RHEA:11824]
  Cofactors: Mg(2+)
  Location: Cytoplasm
  Function: Catalyzes the reversible reaction in which hydroxymethyl group from 5,10-methylenetetrahydrofolate is transferred onto alpha-ketoisovalerate to form ketopantoate.
  Evidence for the pathway: by sequence model

Pathway: coenzyme A biosynthesis (cofactor biosynthesis) in Nitrosopumilus maritimus (strain SCM1).
